5-Dehydro-4-deoxy-D-glucarate (cpd00515) in ModelSEED biochemistry

formula C6H6O7, charge -2, mass 190.0; SMILES O=C([O-])C(=O)C[C@H](O)[C@@H](O)C(=O)[O-]; InChIKey QUURPCHWPQNNGL-ZAFYKAAXSA-L

Synonyms: (2R,3S)-2,3-dihydroxy-5-oxohexanedioate; 2,3-DIHYDROXY-5-OXO-HEXANEDIOATE; 2,3-dihydroxy-5-oxo-hexanedioate; 2-keto-L-threo-4,5-dihydroxyadipate; 3-deoxy-(L)-threo-2-hexulosarate; 3-deoxy-2-keto-L-threo-hexarate; 3-deoxy-L-threo-hex-2-ulosarate; 5-KDG

KEGG C00679; MetaCyc 5-KETO-4-DEOXY-D-GLUCARATE; ChEBI 42819; BiGG 5dh4dglc

Formed in:
- D-Glucarate <=> H2O + 5-Dehydro-4-deoxy-D-glucarate (rxn01989, EC 4.2.1.40)
- D-Mucic acid => H2O + 5-Dehydro-4-deoxy-D-glucarate (rxn03887, EC 4.2.1.42)
- Glucarate => H2O + 5-Dehydro-4-deoxy-D-glucarate (rxn32232, EC 4.2.1.40)
- 1,4-glucarolactone => H+ + 5-Dehydro-4-deoxy-D-glucarate (rxn42742, EC 5.5.1.27)
- L-altrarate => H2O + 5-Dehydro-4-deoxy-D-glucarate (rxn45180, EC 4.2.1.156)
- 1,4-galactarolactone => H+ + 5-Dehydro-4-deoxy-D-glucarate (rxn46941)
- D-galactaro-1,4-lactone => H+ + 5-Dehydro-4-deoxy-D-glucarate (rxn52118)
- D-glucaro-1,4-lactone => H+ + 5-Dehydro-4-deoxy-D-glucarate (rxn52119)
Consumed in:
- H+ + 5-Dehydro-4-deoxy-D-glucarate => H2O + CO2 + 2,5-Dioxopentanoate (rxn01634, EC 4.2.1.41)
- 5-Dehydro-4-deoxy-D-glucarate <=> Pyruvate + Tartronate semialdehyde (rxn01990, EC 4.1.2.20)